Category: Peripherical blood leukocytes
Organism: Homo sapiens
Source: UniProt tissue, tissue

Members (2):
1. RDH11, TMEM121B